A drug

## Properties
* Formula: C12H15N3O2S
* Exact mass: 265.0885
* Mol weight: 265.33

## Efficacy
* Anthelmintic

## Diseases
* Neurocysticercosis
* Hydatid disease

## Targets
* fumarate reductase

Name of this drug: Albendazole (JAN/USP/INN)
KEGG drug D00134
Also called: Albenza (TN)

## Classification
* Anatomical Therapeutic Chemical (ATC) classification > P ANTIPARASITIC PRODUCTS, INSECTICIDES AND REPELLENTS > P02 ANTHELMINTICS > P02C ANTINEMATODAL AGENTS > P02CA Benzimidazole derivatives > P02CA03 Albendazole
* USP drug classification > Antiparasitics > Anthelmintics > Albendazole
* Therapeutic category of drugs in Japan > 6  Agents against pathologic organisms and parasites > 64  Parasitics (systemic) > 642  Anthelmintics > 6429  Others
* Antimicrobials > Antiparasitics > Antinematodal agents > Benzimidazole derivatives

## Comment
* Benzimidazole derivative
* Inhibiton of microtubule-organizing
* Same as: C01779
* Therapeutic category: 6429
* ATC code: P02CA03
* Chemical structure group: DG01022
* Product (DG01022): D00134<JP/US>

## Cross-references
* CAS: 54965-21-8
* PubChem: 7847202
* LigandBox: D00134
* NIKKAJI: J11.391C
